# TBL1X (transducin beta like 1 X-linked)

Organism: Homo sapiens
Source: CollecTRI2
Regulator class: transcription cofactor
Content: signed links from curated resources and from text mining of abstracts (ExTRI2); counts in brackets are statements of an increase or a decrease

Activated targets (3):
- FLOT2 (flotillin 2): ExTRI2 (2 up, 0 down); PMID 35173544
- TSHB (thyroid stimulating hormone subunit beta): ExTRI2 (3 up, 0 down); PMID 29794369
- TRH (thyrotropin releasing hormone): ExTRI2 (4 up, 0 down); PMID 29794369

Repressed targets (4):
- CTNNB1 (catenin beta 1): ExTRI2; PMID 15326481
- MYC (MYC proto-oncogene, bHLH transcription factor): ExTRI2, TRRUST; PMID 20493879
- REST (RE1 silencing transcription factor): ExTRI2; PMID 16763555
- TP53 (tumor protein p53): ExTRI2; PMID 37356458

Targets with no sign in the literature, given a positive sign by the database's default rules (3):
- MECP2 (methyl-CpG binding protein 2): ExTRI2; PMID 37589142
- LTA4H (leukotriene A4 hydrolase): ExTRI2; PMID 37589142
- BECN1 (beclin 1): ExTRI2; PMID 33054136
